2-hydroxy-1a-methyl-7a-[(2E,6E)-farnesyl]-1a,2-dihydrooxireno[2,3-b]quinolin-7(7aH)-one = 4-hydroxy-2-methyl-3-oxo-4-[(2E,6E)-farnesyl]-3,4-dihydroquinoline 1-oxide
Rhea reaction RHEA:49020

Left side:
- 2-hydroxy-1a-methyl-7a-[(2E,6E)-farnesyl]-1a,2-dihydrooxireno[2,3-b]quinolin-7(7aH)-one [3-farnesyl-3-hydroxy-2-methyl-1-oxo-1λ5-quinolin-4-one]: CHEBI:90890; formula C25H33NO3, charge 0; SMILES CC(C)=CCC/C(C)=C/CC/C(C)=C/CC1(O)C(=O)c2ccccc2[N+]([O-])=C1C
Right side:
- 4-hydroxy-2-methyl-3-oxo-4-[(2E,6E)-farnesyl]-3,4-dihydroquinoline 1-oxide [4-hydroxy-2-methyl-3-oxo-[(2E,6E)-farnesyl]-3,4-dihydroquinoline-1-oxide]: CHEBI:90785; formula C25H33NO3, charge 0; SMILES CC(C)=CCC/C(C)=C/CC/C(C)=C/CC1(O)C(=O)C(C)=[N+]([O-])c2ccccc21
Reaction SMILES (left to right): CC(C)=CCC/C(C)=C/CC/C(C)=C/CC1(O)C(=O)C2=C(C=CC=C2)[N+]([O-])=C1C>>CC(C)=CCC/C(C)=C/CC/C(C)=C/CC1(O)C(=O)C(C)=[N+]([O-])C2=C1C=CC=C2
Status: approved, chemically balanced.
Cross-references: MetaCyc RXN-17334
Comment: RHEA:49020 part of RHEA:49000 RHEA:49020 part of RHEA:49004

Enzymes curated in Swiss-Prot (1 proteins, 1 organisms):
- Allostigmatella aurantiaca (Stigmatella aurantiaca): auaG, Aurachin C monooxygenase/isomerase (H1ZZA4; physiological direction left-to-right; curator inference; PMID:22907798)

Literature: PMID:22907798
